Ozanimod hydrochloride (JAN/USAN)
KEGG drug D10967
Also called: Zeposia (TN)

## Properties
* Formula: C23H24N4O3. HCl
* Exact mass: 440.1615
* Mol weight: 440.92

## Efficacy
* Anti-ulcerative, Sphingosine-1-phosphate receptor modulator

## Diseases
* Multiple sclerosis

## Pathways of the targets
* Sphingolipid signaling pathway (hsa04071)
* Neuroactive ligand-receptor interaction (hsa04080)

## Classification
* Anatomical Therapeutic Chemical (ATC) classification > L ANTINEOPLASTIC AND IMMUNOMODULATING AGENTS > L04 IMMUNOSUPPRESSANTS > L04A IMMUNOSUPPRESSANTS > L04AE Sphingosine-1-phosphate (S1P) receptor modulators > L04AE02 Ozanimod
* USP drug classification > Central Nervous System Agents > Multiple Sclerosis Agents > Ozanimod
* Target-based classification of drugs > G Protein-coupled receptors > Rhodopsin family > Sphingolipid > S1PR
* New drug approvals in the USA [br08319.html] > New molecular entities and new therapeutic biological products
* New drug approvals in Europe [br08329.html] > European public assessment reports (EPAR) authorised medicine
* New drug approvals in the USA, Europe and Japan [br08328.html] > Approval dates by FDA, EMA and PMDA

## Comment
* Treatment of relapsing multiple sclerosis, ulcerative colitis
* ATC code: L04AE02
* Chemical structure group: DG02827
* Product (DG02827): D10967<US>

## Cross-references
* CAS: 1618636-37-5
* PubChem: 342581816
